MNXR168296: reaction in the MetaNetX namespace

Reaction: (24S)-hydroxycholesterol + a 1-hexadecanoyl-2-acyl-sn-glycero-3-phosphocholine = 1-hexadecanoyl-sn-glycero-3-phosphocholine + (24S)-24-hydroxycholesterol ester
Not balanced or not checked.
Compounds:
- (24S)-hydroxycholesterol (MNXM1103818; chebi:34310), C27H46O2, charge 0, SMILES CC(C)[C@@H](O)CC[C@@H](C)[C@H]1CC[C@H]2[C@@H]3CC=C4C[C@@H](O)CC[C@]4(C)[C@H]3CC[C@]12C
- a 1-hexadecanoyl-2-acyl-sn-glycero-3-phosphocholine (MNXM727588; chebi:77369), C25H49NO8P*, charge 0, SMILES [*]C(=O)O[C@H](COC(=O)CCCCCCCCCCCCCCC)COP(=O)([O-])OCC[N+](C)(C)C
- 1-hexadecanoyl-sn-glycero-3-phosphocholine (MNXM1107742; chebi:72998), C24H50NO7P, charge 0, SMILES CCCCCCCCCCCCCCCC(=O)OC[C@@H](O)COP(=O)([O-])OCC[N+](C)(C)C
- (24S)-24-hydroxycholesterol ester (MNXM146669; chebi:82869), C28H45O3*, charge 0, SMILES [*]C(=O)O[C@H]1CC[C@@]2(C)C(=CC[C@H]3[C@@H]4CC[C@H]([C@H](C)CCCC(C)(C)O)[C@@]4(C)CC[C@@H]32)C1

The same reaction in each source database:
- Rhea 43216: a 1-hexadecanoyl-2-acyl-sn-glycero-3-phosphocholine + (24S)-hydroxycholesterol = (24S)-24-hydroxycholesterol ester + 1-hexadecanoyl-sn-glycero-3-phosphocholine
